dinitrophenyl-human serum albumin conjugate
Rattus norvegicus, Comparative Toxicogenomics Database, MeSH C058064

Dinitrophenyl-human serum albumin conjugate results in increased phosphorylation of protein:
- Atf2, Mapk8, Mapk9 (PMID 10611455)
- Pxn (PMID 26621445)

Dinitrophenyl-human serum albumin conjugate results in increased secretion of protein:
- Il13, Il3, Il4, Tnf (PMID 26621445)

Dinitrophenyl-human serum albumin conjugate results in increased expression of mRNA:
- Ptgs2, Tnf (PMID 26376734)
- Il4 (PMID 10611455)
- Serpine1 (PMID 15961275)

Dinitrophenyl-human serum albumin conjugate results in increased activity of protein:
- Mapk1, Mapk3 (PMID 10611455)
- Src (PMID 26621445)

Dinitrophenyl-human serum albumin conjugate results in increased expression of protein:
- Il4 (PMID 11233995)
- Ptgs2 (PMID 26376734)

Interactions in context:
- SB 203580 inhibits the reaction [dinitrophenyl-human serum albumin conjugate results in increased phosphorylation of ATF2 protein] (PMID 10611455)
- Wortmannin inhibits the reaction [dinitrophenyl-human serum albumin conjugate results in increased phosphorylation of ATF2 protein] (PMID 10611455)
- Resveratrol inhibits the reaction [dinitrophenyl-human serum albumin conjugate results in increased secretion of IL13 protein] (PMID 26621445)
- Resveratrol inhibits the reaction [dinitrophenyl-human serum albumin conjugate results in increased secretion of IL3 protein] (PMID 26621445)
- 2-(2-amino-3-methoxyphenyl)-4H-1-benzopyran-4-one promotes the reaction [dinitrophenyl-human serum albumin conjugate results in increased secretion of IL4 protein] (PMID 10611455)
- 2-(4-morpholinyl)-8-phenyl-4H-1-benzopyran-4-one inhibits the reaction [dinitrophenyl-human serum albumin conjugate results in increased expression of IL4 mRNA] (PMID 10611455)
- 2-(4-morpholinyl)-8-phenyl-4H-1-benzopyran-4-one inhibits the reaction [dinitrophenyl-human serum albumin conjugate results in increased secretion of IL4 protein] (PMID 10611455)
- Cyclosporine inhibits the reaction [dinitrophenyl-human serum albumin conjugate results in increased expression of IL4 protein] (PMID 11233995)
- dinitrophenyl-human serum albumin conjugate results in increased expression of and results in increased secretion of IL4 protein (PMID 10611455)
- HX 600 promotes the reaction [Re 80 inhibits the reaction [dinitrophenyl-human serum albumin conjugate results in increased expression of IL4 protein]] (PMID 11233995)
- HX 600 promotes the reaction [tamibarotene inhibits the reaction [dinitrophenyl-human serum albumin conjugate results in increased expression of IL4 protein]] (PMID 11233995)
- LE 540 inhibits the reaction [Re 80 inhibits the reaction [dinitrophenyl-human serum albumin conjugate results in increased expression of IL4 protein]] (PMID 11233995)
- LE 540 inhibits the reaction [tamibarotene inhibits the reaction [dinitrophenyl-human serum albumin conjugate results in increased expression of IL4 protein]] (PMID 11233995)
- Re 80 inhibits the reaction [dinitrophenyl-human serum albumin conjugate results in increased expression of IL4 mRNA] (PMID 11233995)
- Re 80 inhibits the reaction [dinitrophenyl-human serum albumin conjugate results in increased expression of IL4 protein] (PMID 11233995)
- Resveratrol inhibits the reaction [dinitrophenyl-human serum albumin conjugate results in increased secretion of IL4 protein] (PMID 26621445)
- SB 203580 inhibits the reaction [dinitrophenyl-human serum albumin conjugate results in increased expression of IL4 mRNA] (PMID 10611455)
- SB 203580 promotes the reaction [dinitrophenyl-human serum albumin conjugate results in increased secretion of IL4 protein] (PMID 10611455)
- tamibarotene inhibits the reaction [dinitrophenyl-human serum albumin conjugate results in increased expression of IL4 mRNA] (PMID 11233995)
- tamibarotene inhibits the reaction [dinitrophenyl-human serum albumin conjugate results in increased expression of IL4 protein] (PMID 11233995)
- Wortmannin inhibits the reaction [dinitrophenyl-human serum albumin conjugate results in increased expression of and results in increased secretion of IL4 protein] (PMID 10611455)
- Wortmannin inhibits the reaction [dinitrophenyl-human serum albumin conjugate results in increased expression of IL4 mRNA] (PMID 10611455)
- 2-(2-amino-3-methoxyphenyl)-4H-1-benzopyran-4-one inhibits the reaction [dinitrophenyl-human serum albumin conjugate results in increased activity of MAPK1 protein] (PMID 10611455)
- Wortmannin inhibits the reaction [dinitrophenyl-human serum albumin conjugate results in increased activity of MAPK1 protein] (PMID 10611455)
- 2-(2-amino-3-methoxyphenyl)-4H-1-benzopyran-4-one inhibits the reaction [dinitrophenyl-human serum albumin conjugate results in increased activity of MAPK3 protein] (PMID 10611455)
- Wortmannin inhibits the reaction [dinitrophenyl-human serum albumin conjugate results in increased activity of MAPK3 protein] (PMID 10611455)
- Wortmannin inhibits the reaction [dinitrophenyl-human serum albumin conjugate results in increased phosphorylation of MAPK8 protein] (PMID 10611455)
- Wortmannin inhibits the reaction [dinitrophenyl-human serum albumin conjugate results in increased phosphorylation of MAPK9 protein] (PMID 10611455)
- licarin A inhibits the reaction [dinitrophenyl-human serum albumin conjugate results in increased expression of PTGS2 mRNA] (PMID 26376734)
- Resveratrol inhibits the reaction [dinitrophenyl-human serum albumin conjugate results in increased phosphorylation of PXN protein] (PMID 26621445)
- Resveratrol inhibits the reaction [dinitrophenyl-human serum albumin conjugate results in increased activity of SRC protein] (PMID 26621445)
- dinitrophenyl-human serum albumin conjugate results in increased expression of and results in increased secretion of TNF protein (PMID 26376734)
- licarin A inhibits the reaction [dinitrophenyl-human serum albumin conjugate results in increased expression of and results in increased secretion of TNF protein] (PMID 26376734)
- licarin A inhibits the reaction [dinitrophenyl-human serum albumin conjugate results in increased expression of TNF mRNA] (PMID 26376734)
- Resveratrol inhibits the reaction [dinitrophenyl-human serum albumin conjugate results in increased secretion of TNF protein] (PMID 26621445)

Effects on cell and tissue processes:
- dinitrophenyl-human serum albumin conjugate results in increased Fc-epsilon receptor signaling pathway, in Basophils, Cell Line, Tumor (PMID 26621445)
- [dinitrophenyl-human serum albumin conjugate results in increased Fc-epsilon receptor signaling pathway] which results in increased phosphorylation of PXN protein, in Basophils, Cell Line, Tumor (PMID 26621445)
- Resveratrol inhibits the reaction [dinitrophenyl-human serum albumin conjugate results in increased Fc-epsilon receptor signaling pathway], in Basophils, Cell Line, Tumor (PMID 26621445)
- dinitrophenyl-human serum albumin conjugate results in increased positive regulation of cytosolic calcium ion concentration, in Mast Cells, Cell Line (PMID 26376734)
- dinitrophenyl-human serum albumin conjugate results in increased positive regulation of ERK1 and ERK2 cascade, in Basophils, Cell Line, Tumor (PMID 26621445)
- [dinitrophenyl-human serum albumin conjugate results in increased positive regulation of ERK1 and ERK2 cascade] which results in increased phosphorylation of PXN protein, in Basophils, Cell Line, Tumor (PMID 26621445)
- Resveratrol inhibits the reaction [dinitrophenyl-human serum albumin conjugate results in increased positive regulation of ERK1 and ERK2 cascade], in Basophils, Cell Line, Tumor (PMID 26621445)
- dinitrophenyl-human serum albumin conjugate results in increased positive regulation of histamine secretion by mast cell, in Mast Cells, Cell Line (PMID 26376734)
- licarin A inhibits the reaction [dinitrophenyl-human serum albumin conjugate results in increased positive regulation of histamine secretion by mast cell], in Mast Cells, Cell Line (PMID 26376734)
- dinitrophenyl-human serum albumin conjugate results in increased positive regulation of JNK cascade, in Basophils, Cell Line, Tumor (PMID 26621445)
- [dinitrophenyl-human serum albumin conjugate results in increased positive regulation of JNK cascade] which results in increased phosphorylation of PXN protein, in Basophils, Cell Line, Tumor (PMID 26621445)
- Resveratrol inhibits the reaction [dinitrophenyl-human serum albumin conjugate results in increased positive regulation of JNK cascade], in Basophils, Cell Line, Tumor (PMID 26621445)
- dinitrophenyl-human serum albumin conjugate results in increased positive regulation of p38MAPK cascade, in Basophils, Cell Line, Tumor (PMID 26621445)
- [dinitrophenyl-human serum albumin conjugate results in increased positive regulation of p38MAPK cascade] which results in increased phosphorylation of PXN protein, in Basophils, Cell Line, Tumor (PMID 26621445)
- Resveratrol inhibits the reaction [dinitrophenyl-human serum albumin conjugate results in increased positive regulation of p38MAPK cascade], in Basophils, Cell Line, Tumor (PMID 26621445)
- dinitrophenyl-human serum albumin conjugate results in increased positive regulation of prostaglandin secretion, in Mast Cells, Cell Line (PMID 26376734)
- [dinitrophenyl-human serum albumin conjugate results in increased positive regulation of prostaglandin secretion] which results in increased secretion of Dinoprostone, in Mast Cells, Cell Line (PMID 26376734)
- licarin A inhibits the reaction [dinitrophenyl-human serum albumin conjugate results in increased positive regulation of prostaglandin secretion], in Mast Cells, Cell Line (PMID 26376734)
- licarin A inhibits the reaction [[dinitrophenyl-human serum albumin conjugate results in increased positive regulation of prostaglandin secretion] which results in increased secretion of Dinoprostone], in Mast Cells, Cell Line (PMID 26376734)
